Text mining of the figure suggests these Homo sapiens genes: PRKAR1B, PRKAR1A, PRKAR2B, PRKACB, CREB5, PRKACG, PRKACA, PRKCD, PRKCE, PRKCZ, CREM, PRKCQ, PRKAR2A, CREB1, PRKCI, CREB3L4, PRKCA, PRKCB, CREB3, PRKCG, PRKCH, GABRA1, CREB3L2, ATF2, CREB3L3, PRKD3, ATF1, CREB3L1

Caption: A model for the role of CREB and ICER in the regulation of GABRA1 expression. Activation of the PKC pathway leads to phosphorylation of CREB without induction of ICER. Phosphorylated CREB at Ser-133 forms homodimers to increase GABRA1 expression (left). Activation of the PKA pathway induces synthesis of ICER and phosphorylation of CREB. Homodimers of ICER or ICER and CREB heterodimers repress transcription of GABRA1 (right) and alter the number of α1 containing GABAARs (α1-GABAR) at the cell surface. None α1 subunit containing receptors are as indicated by “αx” key.
Paper: Surface Expression of GABAA Receptors Is Transcriptionally  Controlled by the Interplay of cAMP-response Element-binding Protein and Its  Binding Partner Inducible cAMP Early  Repressor. Yinghui Hu, et al. J Biol Chem. 2008 Apr 4;283(14):9328-9340. PMC2431045, FIGURE 10
Pathway figure: Role of CREB and ICER in the regulation of  GABRA1 expression
